Causal activity model. Organism: Homo sapiens.

1. protein serine/threonine kinase activity, enabled by GSK3B [direct assay: PMID 21343617]
   input: RICTOR [PMID 21343617]
   part of: negative regulation of TORC2 signaling (part of response to endoplasmic reticulum stress) [PMID 21343617]
   directly negatively regulates (-) step 2 (RICTOR enzyme-substrate adaptor activity) [direct assay: PMID 21343617]

2. enzyme-substrate adaptor activity, enabled by RICTOR [direct assay: PMID 21343617]
   input: AKT1 [PMID 21343617]
   occurs in: plasma membrane [PMID 21867682]
   part of: TORC2 signaling [PMID 21343617]
   provides input for step 3 (MTOR protein serine/threonine kinase activity) [direct assay: PMID 21343617]

3. protein serine/threonine kinase activity, enabled by MTOR [direct assay: PMID 29424687]
   input: AKT1 [PMID 29424687]
   occurs in: plasma membrane [PMID 21867682]
   part of: TORC2 signaling [PMID 29424687]
   provides input for step 4 (PDPK1 protein serine/threonine kinase activity) [direct assay: PMID 29424687]

4. protein serine/threonine kinase activity, enabled by PDPK1 [direct assay: PMID 9094314]
   input: AKT1 [PMID 9094314]
   part of: positive regulation of phosphatidylinositol 3-kinase/protein kinase B signal transduction [PMID 9094314]
   directly positively regulates (+) step 5 (AKT1 protein serine/threonine kinase activity) [direct assay: PMID 9094314]

5. protein serine/threonine kinase activity, enabled by AKT1 [direct assay: PMID 16139227]
   part of: phosphatidylinositol 3-kinase/protein kinase B signal transduction [PMID 28147277]

Gene products: AKT1, GSK3B, MTOR, PDPK1, RICTOR

Model: GSK3B inhibits the mTORC2 pathway by mediating phosphorylation of RICTOR in response to endoplasmic reticulum stress (Human).